Role of purinergic receptors in regulation of insulin secretion in the B cell
Purinergic receptors in the endocrine and exocrine pancreas. I. Novak. Purinergic Signal. 2008 Sep;4(3):237-253. PMC2486345, Fig. 1

Role of purinergic receptors in regulation of insulin secretion in the β cell. Glucose enters the cell via the facilitative GLUT-2 transporter. Metabolism of glucose leads to production of ATP, which closes the ATP-sensitive channel, KATP, comprising four Kir6.2 and SUR1 subunits. Closure of KATP depolarises the cell membrane and opens voltage-gated L-type Ca2+ channels and Ca2+ action potentials are generated. Increase in the cellular Ca2+ is the triggering event that leads to exocytosis of secretory vesicles containing insulin. Stimulation of P2 receptors can increase triggering and amplification of signals associated with the glucose effect on insulin secretion. The P2Y1 receptors increase cellular Ca2+ and activate PKC pathways. In addition, the P2Y1 or other P2Y receptors can activate the cyclic AMP pathway. Putative P2X receptors allow Ca2+/Na+ influx and membrane depolarisation, and thereby they can elicit some insulin secretion even at low glucose concentrations. Adenosine interacts with the A1 receptors, which inhibit the cyclic AMP pathways and thereby insulin secretion. At high adenosine concentrations, it is postulated that some adenosine transported into the β cell exerts metabolic effects
